# surface attachment and growth sensor hybrid, SagS (sagS, PA2824)

Organism: Pseudomonas aeruginosa PAO1
Location: Cytoplasmic
General function: phosphorylation, phosphorelay signal transduction system, signal transduction
Specific function: transferase activity, transferring phosphorus-containing groups, signal transducer activity, phosphorelay sensor kinase activity

## Gene Ontology
Component: membrane
Function: transferase activity, transferring phosphorus-containing groups; signal transducer activity; phosphorelay sensor kinase activity
Process: phosphorylation; phosphorelay signal transduction system; signal transduction